iCstr1115FB23 (BioModels MODEL2304270002): Thiamine metabolism
Organism: Corynebacterium striatum
4 reactions and 5 genes.

- Glyceraldehyde 3-phosphate + H+ + Pyruvate -> CO2 + 1-deoxy-D-xylulose 5-phosphate in the default. 1-deoxy-D-xylulose 5-phosphate synthase (EC 2.2.1.7), encoded by dxs.
- 2-Methyl-4-amino-5-hydroxymethylpyrimidine diphosphate + 4-Methyl-5-(2-phosphoethyl)-thiazole -> Diphosphate + Thiamin monophosphate in the default. Thiamine-phosphate diphosphorylase (EC 2.5.1.3), encoded by I6I72_RS12125.
- ATP + Thiamin monophosphate -> ADP + Thiamine diphosphate in the default. Thiamine-phosphate kinase (EC 2.7.4.16), encoded by I6I72_RS00915.
- H2O + Thiamine diphosphate -> H+ + Phosphate + Thiamin monophosphate in the default. Thiamin pyrophosphatase (EC 3.6.1.-, 3.6.1.15), encoded by I6I72_RS07335 or rdgB.

Genes: dxs, I6I72_RS07335, rdgB, I6I72_RS00915, I6I72_RS12125